CYP3A5 (cytochrome P450, family 3, subfamily A, polypeptide 5)
Signalling relations curated in SPIKE. Organism: Homo sapiens.

- Upstream: AR activates (+) CYP3A5 by transcription regulation [Moilanen 2007, PMID 17116727]